MNXR184575: reaction in the MetaNetX namespace

Reaction: gibberellin A12 + Reduced flavin + O2 = Flavin + gibberellin A53 + H2O
Not balanced or not checked.
Compounds:
- gibberellin A12 (MNXM496901; chebi:58627), C20H26O4, charge -2, SMILES C=C1C[C@]23C[C@H]1CC[C@H]2[C@]1(C)CCC[C@@](C)(C(=O)[O-])[C@H]1[C@@H]3C(=O)[O-]
- Reduced flavin (MNXM728242; seedM:cpd21035), C12H11N4O2*, charge 0, SMILES [*]N1C2=CC(C)=C(C)C=C2NC2C(=O)NC(=O)N=C21
- O2 (MNXM735438; chebi:15379), O2, charge 0, SMILES O=O
- Flavin (MNXM729101; seedM:cpd11630), C12H9N4O2*, charge 0, SMILES [*]N1C2=CC(C)=C(C)C=C2N=C2C(=O)NC(=O)N=C21
- gibberellin A53 (MNXM734814; chebi:143954), C20H26O5, charge -2, SMILES C=C1C[C@]23C[C@@]1(O)CC[C@H]2[C@]1(C)CCC[C@@](C)(C(=O)[O-])[C@H]1[C@@H]3C(=O)[O-]
- H2O (WATER; mnx:WATER), H2O, charge 0, SMILES [H]O[H]

The same reaction in each source database:
- ModelSEED rxn42378: O2 + Gibberellin A12 + Reduced flavin = H2O + H+ + Gibberellin A53 + Flavin
